Pathway figure: Synthetic Pathway for Compounds 4a–e and 5a–e
Paper: Synthesis and Antimicrobial Activity of New 5-(2-Thienyl)-1,2,4-triazoles and 5-(2-Thienyl)-1,3,4-oxadiazoles and Related Derivatives. Mohamed A. Al-Omar. Molecules. 2010 Jan;15(1):502-514. PMC6257108, S1
